Drug: Eclitasertib (USAN/INN)
KEGG drug D12352

[Properties]
- Formula: C19H18N6O3
- Exact mass: 378.1440
- Mol weight: 378.38

[Efficacy]
- Antiviral, Autoimmune disease treatment

[Targets]
- RIPK1

[Pathways of the targets]
- NF-kappa B signaling pathway (hsa04064)
- Apoptosis (hsa04210)
- Necroptosis (hsa04217)
- Toll-like receptor signaling pathway (hsa04620)
- NOD-like receptor signaling pathway (hsa04621)
- RIG-I-like receptor signaling pathway (hsa04622)
- Cytosolic DNA-sensing pathway (hsa04623)
- TNF signaling pathway (hsa04668)

[Classification]
- Target-based classification of drugs > Protein kinases > Serine/threonine kinases > TKL group > RIPK1

[Comment]
- Treatment of COVID-19 and cutaneous lupus erythematosus

[Cross-references]
- CAS: 2125450-76-0
- PubChem: 497620765
